ELP1 (elongator acetyltransferase complex subunit 1)
Homo sapiens, PhosphoSitePlus regulatory sites

Protein type: Protein kinase, regulatory subunit; Transcription regulation
UniProt: O95163

Modified sites with a known effect (1):
- S1174 phosphorylation: SETSSVVsGSEMSGK | function: activity, induced | note: regulates elongator activity, cell survival induced | PMID 29925953
